MNXR174625: Mg2+-ATPase

Reaction: H(+) [side 1] + 1-18:3-2-16:1-phosphatidate [side 2] + ADP [side 1] + phosphate [side 1] = 1-18:3-2-16:1-phosphatidate [side 1] + ATP [side 1] + H2O [side 1]
Mass and charge balanced. Transport between compartments.
Compounds:
- H(+) (MNXM1; mnx:PROTON), H, charge 1, SMILES [H+]
- 1-18:3-2-16:1-phosphatidate (MNXM32578; metacycM:CPD-8370), C37H63O8P, charge -2, SMILES CC/C=C\C/C=C\C/C=C\CCCCCCCC(=O)OC[C@H](COP(=O)([O-])[O-])OC(=O)CC/C=C/CCCCCCCCCCC
- ADP (MNXM40333; chebi:456216), C10H12N5O10P2, charge -3, SMILES NC1=NC=NC2=C1N=CN2[C@@H]1O[C@H](COP(=O)([O-])OP(=O)([O-])[O-])[C@@H](O)[C@H]1O
- phosphate (MNXM9; chebi:43474), HO4P, charge -2, SMILES [H]OP(=O)([O-])[O-]
- ATP (MNXM3; chebi:30616), C10H12N5O13P3, charge -4, SMILES NC1=NC=NC2=C1N=CN2[C@@H]1O[C@H](COP(=O)([O-])OP(=O)([O-])OP(=O)([O-])[O-])[C@@H](O)[C@H]1O
- H2O (WATER; mnx:WATER), H2O, charge 0, SMILES [H]O[H]
EC numbers: 3.6.3.1 (Transferred entry: 7.6.2.1)

The same reaction in each source database:
- ModelSEED rxn18298 (Mg2+-ATPase; 3.6.3.1-RXN.ce.metaexp.CPD-8370_CPD-8370; ATP phosphohydrolase (phospholipid-flipping); aminophospholipid-transporting ATPase; flippase; phospholipid-translocating ATPase): H2O [inside] + ATP [inside] + 1-(9Z,12Z,15Z-octadecatrienoyl)-2-(7Z-hexadecenoyl)-sn-glycero-3-phosphate [inside] = ADP [inside] + Phosphate [inside] + H+ [inside] + 1-(9Z,12Z,15Z-octadecatrienoyl)-2-(7Z-hexadecenoyl)-sn-glycero-3-phosphate [outside]
